Fbxo47 mouse PMID:35310947
Organism: Mus musculus
Type: Gene Ontology causal activity model
Gene products: Fbxo47

Activities:
1. activity of Fbxo47 [mutant phenotype: PMID 35310947]
   is causally upstream of or within step 2 (synaptonemal complex assembly) [mutant phenotype: PMID 35310947]

2. synaptonemal complex assembly
   happens during: meiotic cell cycle [PMID 35310947]

3. activity of Fbxo47 [mutant phenotype: PMID 35310947]
   is causally upstream of or within homologous chromosome pairing at meiosis [mutant phenotype: PMID 35310947]

4. activity of Fbxo47 [mutant phenotype: PMID 35310947]
   is causally upstream of or within reciprocal meiotic recombination [mutant phenotype: PMID 35310947]

5. activity of Fbxo47 [mutant phenotype: PMID 35310947]
   is causally upstream of or within germ cell development [mutant phenotype: PMID 35310947]

6. activity of Fbxo47 [mutant phenotype: PMID 35310947]
   is causally upstream of or within single fertilization [mutant phenotype: PMID 35310947]

7. activity of Fbxo47 [mutant phenotype: PMID 35310947]
   is causally upstream of or within meiotic prophase I [mutant phenotype: PMID 35310947]

8. activity of Fbxo47 [mutant phenotype: PMID 35310947]
   is causally upstream of or within homologous recombination [mutant phenotype: PMID 35310947]